Pathway figure: Receptors that bind to PEDF and their therapeutic roles in retinal diseases
Paper: Receptors that bind to PEDF and their therapeutic roles in retinal diseases. Manhong Xu, et al. Front Endocrinol (Lausanne). 2023;14:1116136. PMC10149954, F2
Candidate Homo sapiens genes, from OCR of the figure and alias matching: LRP5, LRP6, CTNNB1, GSK3B, APC, MMP7, MMP2, TNF, BMP4, MMP9

Caption: Schematic representation of PEDF-activated LRP6 signaling. PEDF binds to the Fzd-LRP5/6 complex and activates the canonical Wnt/β-catenin pathway. The key protein Dvl is recruited and phosphorylated, subsequently forming a destruction complex that also includes Axin, CKIa, GSK3β, and APC tumor suppressors and inhibiting the phosphorylation and nuclear translocation of β-catenin, which is bound. This process leads to changes in target gene transcription and expression, which reduce the occurrence of relevant pathological consequences, such as oxidative stress, inflammation, and NV. Dvl, dishevelled; CKIa, casein kinase Ia; GSK3β, glycogen synthase kinase 3β.
